norwogonin
Rattus norvegicus, Comparative Toxicogenomics Database, MeSH C055505

Norwogonin analog results in increased secretion of protein:
- Ins1 (PMID 30445784)

Interactions in context:
- norwogonin inhibits the reaction [Oxygen deficiency results in increased expression of BAX mRNA] (PMID 33413359)
- norwogonin inhibits the reaction [Oxygen deficiency results in increased expression of BAX protein] (PMID 33413359)
- norwogonin inhibits the reaction [Oxygen deficiency results in decreased expression of BCL2 mRNA] (PMID 33413359)
- norwogonin inhibits the reaction [Oxygen deficiency results in decreased expression of BCL2 protein] (PMID 33413359)
- norwogonin inhibits the reaction [Oxygen deficiency results in increased cleavage of CASP3 protein] (PMID 33413359)
- norwogonin inhibits the reaction [Oxygen deficiency results in increased expression of CASP3 mRNA] (PMID 33413359)
- norwogonin inhibits the reaction [Oxygen deficiency results in decreased activity of CAT protein] (PMID 33413359)
- norwogonin inhibits the reaction [Oxygen deficiency results in increased expression of CYCS mRNA] (PMID 33413359)
- norwogonin inhibits the reaction [Oxygen deficiency results in increased expression of CYCS protein] (PMID 33413359)
- norwogonin inhibits the reaction [Oxygen deficiency results in increased expression of HIF1A mRNA] (PMID 33413359)
- norwogonin inhibits the reaction [Oxygen deficiency results in increased expression of HIF1A protein] (PMID 33413359)
- norwogonin inhibits the reaction [Oxygen deficiency results in increased expression of VEGFA mRNA] (PMID 33413359)
- norwogonin inhibits the reaction [Oxygen deficiency results in increased expression of VEGFA protein] (PMID 33413359)

Effects on cell and tissue processes:
- norwogonin inhibits the reaction [Oxygen deficiency results in increased apoptotic process], in PC12 Cells (PMID 33413359)
- norwogonin inhibits the reaction [[Oxygen deficiency results in increased detection of oxidative stress] which results in increased abundance of Malondialdehyde], in PC12 Cells (PMID 33413359)
- norwogonin inhibits the reaction [[Oxygen deficiency results in increased detection of oxidative stress] which results in increased abundance of Reactive Oxygen Species], in PC12 Cells (PMID 33413359)
- norwogonin inhibits the reaction [Oxygen deficiency results in decreased glutathione peroxidase activity], in PC12 Cells (PMID 33413359)
- norwogonin inhibits the reaction [Oxygen deficiency results in increased lactate dehydrogenase activity], in PC12 Cells, Extracellular Fluid (PMID 33413359)
- norwogonin inhibits the reaction [Oxygen deficiency results in decreased superoxide dismutase activity], in PC12 Cells (PMID 33413359)
